Ortholog: small nucleolar RNA SNR69
KEGG ortholog K26476
Symbol: SNR69

[Genes in model organisms]
Saccharomyces cerevisiae (budding yeast): SNR69
Arabidopsis thaliana (thale cress): AT1G08117, AT1G08123
